# Succinimide
KEGG compound C07273
Also called: 2,5-Pyrrolidinedione; Butanimide; 2,5-Diketopyrrolidine

[Properties]
- Formula: C4H5NO2
- Exact mass: 99.0320
- Mol weight: 99.09

[Comment]
- Same as: D08532

[Cross-references]
- CAS: 123-56-8
- PubChem: 9482
- ChEBI: 9307
- J-GLOBAL: J25.395B
